Reaction catalysed:
- a 1-O-alkyl-2-acetyl-sn-glycerol + H2O = a 1-O-alkyl-sn-glycerol + acetate + H(+)
Rhea reactions: a 1-O-alkyl-2-acetyl-sn-glycerol + H2O = a 1-O-alkyl-sn-glycerol + acetate + H(+) (RHEA:11552)

Swiss-Prot proteins (5 in 5 organisms):
- Bos taurus (Bovine): NCEH1 (Q1JQE6)
- Homo sapiens (Human): NCEH1 (Q6PIU2)
- Mus musculus (Mouse): Nceh1 (Q8BLF1)
- Pongo abelii (Sumatran orangutan) (Pongo pygmaeus abelii): NCEH1 (Q5R8Y5)
- Rattus norvegicus (Rat): Nceh1 (B2GV54)

This is EC 3.1.1.71, acetylalkylglycerol acetylhydrolase.
Other names: alkylacetylglycerol acetylhydrolase
Class: Hydrolases (EC 3.-.-.-) > Acting on ester bonds (EC 3.1.-.-) > Carboxylic ester hydrolases (EC 3.1.1.-)
Comments:
- Hydrolysis of the acetyl group from the 1-alkyl-2-acetyl and 1-alkyl-3-acetyl substrates occurs at apparently identical rates.
- Differs from EC 3.1.1.34 since 1,2-diacetyl-sn-glycerols are not substrates.
- It also differs from EC 3.1.1.47.
